References for The Plantaricin ASM1 Bacteriocin (PAB) Family (TC 1.C.136)

Hata, T., R. Tanaka, and S. Ohmomo. (2010). Isolation and characterization of plantaricin ASM1: a new bacteriocin produced by Lactobacillus plantarum A-1. Int J Food Microbiol 137: 94-99.